Organism: Methanocaldococcus jannaschii (strain ATCC 43067 / DSM 2661 / JAL-1 / JCM 10045 / NBRC 100440) (Methanococcus jannaschii)

Member: Putative cobalt transport protein CbiM, gene cbiM (MJ1091), UniProt Q58491
  Location: Cell membrane; Multi-pass membrane protein
  Function: Part of the energy-coupling factor (ECF) transporter complex CbiMNOQ involved in cobalt import.
  Evidence for the pathway: by sequence model
Member: Cobalt transport protein CbiN, gene cbiN (MJ1090), UniProt Q58490
  Location: Cell membrane; Multi-pass membrane protein
  Function: Part of the energy-coupling factor (ECF) transporter complex CbiMNOQ involved in cobalt import.
  Evidence for the pathway: by sequence model
Member: Probable cobalamin biosynthesis protein CobD, gene cobD (MJ1314), UniProt Q58710
  Location: Cell membrane; Multi-pass membrane protein
  Function: Converts cobyric acid to cobinamide by the addition of aminopropanol on the F carboxylic group.
Member: Probable cobyric acid synthase, gene cobQ (MJ0484), UniProt Q57908
  Function: Catalyzes amidations at positions B, D, E, and G on adenosylcobyrinic A,C-diamide. NH(2) groups are provided by glutamine, and one molecule of ATP is hydrogenolyzed for each amidation (By similarity).
Member: Adenosylcobinamide-phosphate guanylyltransferase, gene cobY (MJ1117), UniProt Q58517, EC 2.7.7.62
  adenosylcob(III)inamide phosphate + GTP + H(+) = adenosylcob(III)inamide-GDP + diphosphate [RHEA:22712] PMID:19489548

Sub-pathway: cob(II)yrinate a,c-diamide from sirohydrochlorin (anaerobic route)
Step 1 of 10: Sirohydrochlorin cobaltochelatase, gene cbiX (MJ0970), UniProt Q58380, EC 4.99.1.3, 4.99.1.11
  Co-sirohydrochlorin + 2 H(+) = sirohydrochlorin + Co(2+) [RHEA:15893]
  Ni-sirohydrochlorin + 2 H(+) = sirohydrochlorin + Ni(2+) [RHEA:52796]
  Evidence for the pathway: by sequence model
Step 2 of 10: Probable cobalt-precorrin-2 C(20)-methyltransferase, gene cbiL (MJ0771), UniProt Q58181, EC 2.1.1.151
  Co-precorrin-2 + S-adenosyl-L-methionine = Co-precorrin-3 + S-adenosyl-L-homocysteine + H(+) [RHEA:17997]
  Function: Methylates cobalt-precorrin-2 at the C-20 position to produce cobalt-precorrin-3A in the anaerobic cobalamin biosynthesis pathway.
Step 3 of 10: Probable cobalt-factor III C(17)-methyltransferase, gene cbiH (MJ0813), UniProt Q58223, EC 2.1.1.-
  Co(II)-factor III + S-adenosyl-L-methionine + H(+) = Co(II)-factor IV + S-adenosyl-L-homocysteine [RHEA:45852]
Step 4 of 10: Cobalt-precorrin-4 C(11)-methyltransferase, gene cbiF (MJ1578), UniProt Q58973, EC 2.1.1.271
  Co-precorrin-4 + S-adenosyl-L-methionine = Co-precorrin-5A + S-adenosyl-L-homocysteine + H(+) [RHEA:26277]
Step 5 of 10: Probable cobalt-precorrin-5A hydrolase, gene cbiG (MJ1144), UniProt Q58544, EC 3.7.1.12
  Co-precorrin-5A + H2O = Co-precorrin-5B + acetaldehyde + H(+) [RHEA:26281]
  Function: Catalyzes the hydrolysis of the ring A acetate delta-lactone of cobalt-precorrin-5A resulting in the loss of the C-20 carbon and its attached methyl group in the form of acetaldehyde.
Step 6 of 10: Cobalt-precorrin-5B C(1)-methyltransferase, gene cbiD (MJ0022), UniProt Q60342, EC 2.1.1.195
  Co-precorrin-5B + S-adenosyl-L-methionine = Co-precorrin-6A + S-adenosyl-L-homocysteine [RHEA:26285]
  Evidence for the pathway: by sequence model
Step 7 of 10: Cobalt-precorrin-6A reductase, gene cbiJ (MJ0552), UniProt Q57972, EC 1.3.1.106
  Co-precorrin-6B + NAD(+) = Co-precorrin-6A + NADH + H(+) [RHEA:15625]
Step 8 of 10: Probable cobalt-precorrin-7 C(5)-methyltransferase, gene cbiE (MJ1522), UniProt Q58917, EC 2.1.1.289
  Co-precorrin-7 + S-adenosyl-L-methionine = Co-precorrin-8X + S-adenosyl-L-homocysteine + H(+) [RHEA:34591]
Step 8 of 10: Probable cobalt-precorrin-6B C(15)-methyltransferase (decarboxylating), gene cbiT (MJ0391), UniProt Q57836, EC 2.1.1.196
  Co-precorrin-6B + S-adenosyl-L-methionine = Co-precorrin-7 + S-adenosyl-L-homocysteine + CO2 [RHEA:36067]
  Evidence for the pathway: by sequence model
Step 9 of 10: Cobalt-precorrin-8 methylmutase, gene cbiC (MJ0930), UniProt Q58340, EC 5.4.99.60
  Co-precorrin-8X = cob(II)yrinate [RHEA:16209]
  Function: Catalyzes the conversion of cobalt-precorrin-8 to cobyrinate.
Step 10 of 10: Cobyrinate a,c-diamide synthase, gene cbiA (MJ1421), UniProt Q58816, EC 6.3.5.11, 6.3.5.12
  cob(II)yrinate + 2 L-glutamine + 2 ATP + 2 H2O = cob(II)yrinate a,c diamide + 2 L-glutamate + 2 ADP + 2 phosphate + 2 H(+) [RHEA:26289]
  Ni-sirohydrochlorin + 2 L-glutamine + 2 ATP + 2 H2O = Ni-sirohydrochlorin a,c-diamide + 2 L-glutamate + 2 ADP + 2 phosphate + 2 H(+) [RHEA:52896]
  Cofactors: Mg(2+)
  Function: Catalyzes the ATP-dependent amidation of the two carboxylate groups at positions a and c of cobyrinate, using either L-glutamine or ammonia as the nitrogen source. Involved in the biosynthesis of the unique nickel-containing tetrapyrrole coenzyme F430, the prosthetic group of methyl-coenzyme M reductase (MCR), which plays a key role in methanogenesis and anaerobic methane oxidation. Catalyzes the ATP-dependent amidation of the two carboxylate groups at positions a and c of Ni-sirohydrochlorin, using L-glutamine or ammonia as the nitrogen source.
  Evidence for the pathway: by sequence model

Sub-pathway: adenosylcobalamin from cob(II)yrinate a,c-diamide
Step 7 of 7: Adenosylcobinamide-GDP ribazoletransferase, gene cobS (MJ1438), UniProt Q58833, EC 2.7.8.26
  alpha-ribazole + adenosylcob(III)inamide-GDP = adenosylcob(III)alamin + GMP + H(+) [RHEA:16049]
  alpha-ribazole 5'-phosphate + adenosylcob(III)inamide-GDP = adenosylcob(III)alamin 5'-phosphate + GMP + H(+) [RHEA:23560]
  Cofactors: Mg(2+)
  Location: Cell membrane; Multi-pass membrane protein
  Function: Joins adenosylcobinamide-GDP and alpha-ribazole to generate adenosylcobalamin (Ado-cobalamin). Also synthesizes adenosylcobalamin 5'-phosphate from adenosylcobinamide-GDP and alpha-ribazole 5'-phosphate.
  Evidence for the pathway: by sequence model

Sub-pathway: precorrin-2 from uroporphyrinogen III
Step 1 of 1: Uroporphyrinogen-III C-methyltransferase, gene cobA (MJ0965), UniProt Q58375, EC 2.1.1.107
  uroporphyrinogen III + 2 S-adenosyl-L-methionine => precorrin-2 + 2 S-adenosyl-L-homocysteine + H(+) [RHEA:32459]
  Function: Catalyzes the two successive C-2 and C-7 methylation reactions involved in the conversion of uroporphyrinogen III to precorrin-2 via the intermediate formation of precorrin-1. It is a step in the biosynthesis of both cobalamin (vitamin B12) and coenzyme F430.
  Evidence for the pathway: by similarity

Pathway: adenosylcobalamin biosynthesis (cofactor biosynthesis) in Methanocaldococcus jannaschii (strain ATCC 43067 / DSM 2661 / JAL-1 / JCM 10045 / NBRC 100440) (Methanococcus jannaschii).
